Pathway figure: Overcoming Wnt-Beta-catenin dependent anticancer therapy resistance in leukaemia stem cells
Paper: Overcoming Wnt-β-catenin dependent anticancer therapy resistance in leukaemia stem cells. John M. Perry, et al. Nat Cell Biol. ;22(6):689-700. PMC8010717, Extended Data Fig. 8 ∣
Candidate Homo sapiens genes, from OCR of the figure and alias matching: AKT2, AKT3, AKT1, CTNNB1, CD8A, CD8B

Caption: The cooperative role of the Wnt/β-catenin and PI3K/Akt pathway in resistance to anti-cancer therapies, including immune escape, made the Pten:β-catAct double mutant mice served as an ideal model to study cancer therapy resistance. We found that cooperative Akt:β-catenin signaling is particularly critical for therapy-resistant LSCs. a, Investigating the mechanism underlying this resistance, we unexpectedly found that Akt-activated β-catenin binds to multiple IC genes, which are expressed on LSCs. b, In identifying DXR as an inhibitor of Akt:β-catenin interaction at low doses, we found that DXR could be repurposed as a targeted therapy for resistant LSCs, in part by inhibiting multiple ICs, particularly PD-1/PD-L1. Notably, LSCs but not blast cells exhibit unique properties of immune resistance, which can be reduced with low-dose DXR.
